beta-amyrin
Mus musculus, Comparative Toxicogenomics Database, MeSH C036380

Interactions in context:
- beta-amyrin inhibits the reaction [[Lipopolysaccharides co-treated with IFNG protein] results in decreased expression of ARG1 mRNA] (PMID 29501766)
- beta-amyrin inhibits the reaction [[Lipopolysaccharides co-treated with IFNG protein] results in increased expression of IL1B mRNA] (PMID 29501766)
- beta-amyrin inhibits the reaction [[Lipopolysaccharides co-treated with IFNG protein] results in increased expression of IL1B protein] (PMID 29501766)
- beta-amyrin inhibits the reaction [[Lipopolysaccharides co-treated with IFNG protein] results in increased expression of IL6 mRNA] (PMID 29501766)
- beta-amyrin inhibits the reaction [[Lipopolysaccharides co-treated with IFNG protein] results in increased expression of IL6 protein] (PMID 29501766)
- beta-amyrin inhibits the reaction [[Lipopolysaccharides co-treated with IFNG protein] results in increased expression of NOS2 mRNA] (PMID 29501766)
- beta-amyrin inhibits the reaction [[Lipopolysaccharides co-treated with IFNG protein] results in increased expression of PTGS2 mRNA] (PMID 29501766)
- beta-amyrin inhibits the reaction [[Lipopolysaccharides co-treated with IFNG protein] results in increased expression of TNF mRNA] (PMID 29501766)
- beta-amyrin inhibits the reaction [[Lipopolysaccharides co-treated with IFNG protein] results in increased expression of TNF protein] (PMID 29501766)
- [alpha-amyrin co-treated with beta-amyrin] inhibits the reaction [Cyclophosphamide results in increased expression of TACR1 protein] (PMID 18210232)

Effects on cell and tissue processes:
- [alpha-amyrin co-treated with beta-amyrin] inhibits the reaction [Cyclophosphamide results in increased behavioral response to chemical pain], in Urinary Bladder (PMID 16450293)
- [alpha-amyrin co-treated with beta-amyrin] inhibits the reaction [mustard oil results in increased behavioral response to chemical pain], in Colon (PMID 16450293)
- beta-amyrin inhibits the reaction [[Lipopolysaccharides co-treated with IFNG protein] results in decreased cellular metabolic process], in Brain, Microglia, Cells, Cultured (PMID 29501766)
- [alpha-amyrin co-treated with beta-amyrin] results in increased negative regulation of sensory perception of pain (PMID 15626726)
- [alpha-amyrin co-treated with beta-amyrin] results in increased negative regulation of sensory perception of pain, in Urinary Bladder (PMID 16450293)
- beta-amyrin inhibits the reaction [[[Lipopolysaccharides co-treated with IFNG protein] affects nitric oxide metabolic process] which results in increased abundance of Nitric Oxide], in Brain, Microglia, Cells, Cultured (PMID 29501766)
- beta-amyrin inhibits the reaction [[[Lipopolysaccharides co-treated with IFNG protein] affects prostaglandin metabolic process] which results in increased abundance of Dinoprostone], in Brain, Microglia, Cells, Cultured (PMID 29501766)
- beta-amyrin inhibits the reaction [[[Lipopolysaccharides co-treated with IFNG protein] affects urea metabolic process] which results in decreased abundance of Urea], in Brain, Microglia, Cells, Cultured (PMID 29501766)
